# Hydrolysis; Ligation: reactions of human microbiome metabolites

Source: MiMeDB, the Microbial Metabolites Database

## Reactions (main precursor => main product)
Adenosine triphosphate => diphosphate; enzyme: Long-chain-fatty-acid--CoA ligase FadD15; found in 21 microbes, among them Mycobacterium marinum, Mycobacterium tuberculosis, Escherichia coli, Mycobacterium bovis, Mycolicibacterium smegmatis; source RHEA
L-Arginine => Hydrogen Ion; enzyme: L-arginine-specific L-amino acid ligase; found in 1 microbe, among them Bacillus subtilis; source RHEA
Adenosine triphosphate => diphosphate; enzyme: Medium/long-chain-fatty-acid--CoA ligase FadD17; found in 14 microbes, among them Mycobacterium marinum, Mycobacterium tuberculosis, Mycobacterium avium, Mycobacterium bovis, Mycolicibacterium smegmatis; source RHEA
L-Arginine => Arginyl-L-arginine; enzyme: L-arginine-specific L-amino acid ligase; found in 1 microbe, among them Bacillus subtilis; source RHEA
L-Arginine => L-Argininyl-L-leucine; enzyme: L-arginine-specific L-amino acid ligase; found in 1 microbe, among them Bacillus subtilis; source RHEA
Oleic acid => oleoyl-CoA; enzyme: Long-chain-fatty-acid--CoA ligase 1; found in 32 microbes, among them Saccharomyces cerevisiae, Haemophilus influenzae, Salmonella enterica, Escherichia coli, Bacillus subtilis, Mycobacterium tuberculosis, Thermus thermophilus, Mycobacterium bovis, Yersinia pestis, Schizosaccharomyces pombe, Mycolicibacterium smegmatis, Mycobacterium marinum; source RHEA
Linoleic acid => Linoleoyl-CoA; enzyme: Long-chain-fatty-acid--CoA ligase 1; found in 32 microbes, among them Saccharomyces cerevisiae, Haemophilus influenzae, Salmonella enterica, Escherichia coli, Bacillus subtilis, Mycobacterium tuberculosis, Thermus thermophilus, Mycobacterium bovis, Yersinia pestis, Schizosaccharomyces pombe, Mycolicibacterium smegmatis, Mycobacterium marinum; source RHEA
Arachidonic acid => Arachidonyl-CoA; enzyme: Long-chain-fatty-acid--CoA ligase 1; found in 32 microbes, among them Saccharomyces cerevisiae, Haemophilus influenzae, Salmonella enterica, Escherichia coli, Bacillus subtilis, Mycobacterium tuberculosis, Thermus thermophilus, Mycobacterium bovis, Yersinia pestis, Schizosaccharomyces pombe, Mycolicibacterium smegmatis, Mycobacterium marinum; source RHEA
alpha-Linolenic acid => Alpha-Linolenoyl-CoA; enzyme: Long-chain-fatty-acid--CoA ligase 1; found in 32 microbes, among them Saccharomyces cerevisiae, Haemophilus influenzae, Salmonella enterica, Escherichia coli, Bacillus subtilis, Mycobacterium tuberculosis, Thermus thermophilus, Mycobacterium bovis, Yersinia pestis, Schizosaccharomyces pombe, Mycolicibacterium smegmatis, Mycobacterium marinum; source RHEA
Vaccenic acid => 11E-Octadecenoyl-CoA; enzyme: Long-chain-fatty-acid--CoA ligase 1; found in 32 microbes, among them Saccharomyces cerevisiae, Haemophilus influenzae, Salmonella enterica, Escherichia coli, Bacillus subtilis, Mycobacterium tuberculosis, Thermus thermophilus, Mycobacterium bovis, Yersinia pestis, Schizosaccharomyces pombe, Mycolicibacterium smegmatis, Mycobacterium marinum; source RHEA
Eicosapentaenoic acid => (5Z,8Z,11Z,14Z,17Z)-Icosapentaenoyl-CoA; enzyme: Long-chain-fatty-acid--CoA ligase 1; found in 32 microbes, among them Saccharomyces cerevisiae, Haemophilus influenzae, Salmonella enterica, Escherichia coli, Bacillus subtilis, Mycobacterium tuberculosis, Thermus thermophilus, Mycobacterium bovis, Yersinia pestis, Schizosaccharomyces pombe, Mycolicibacterium smegmatis, Mycobacterium marinum; source RHEA
Myristoleic acid => (9Z)-tetradecenoyl-CoA; enzyme: Long-chain-fatty-acid--CoA ligase 1; found in 32 microbes, among them Saccharomyces cerevisiae, Haemophilus influenzae, Salmonella enterica, Escherichia coli, Bacillus subtilis, Mycobacterium tuberculosis, Thermus thermophilus, Mycobacterium bovis, Yersinia pestis, Schizosaccharomyces pombe, Mycolicibacterium smegmatis, Mycobacterium marinum; source RHEA
Docosahexaenoic acid => Cervonyl Coenzyme A; enzyme: Long-chain-fatty-acid--CoA ligase 1; found in 32 microbes, among them Saccharomyces cerevisiae, Haemophilus influenzae, Salmonella enterica, Escherichia coli, Bacillus subtilis, Mycobacterium tuberculosis, Thermus thermophilus, Mycobacterium bovis, Yersinia pestis, Schizosaccharomyces pombe, Mycolicibacterium smegmatis, Mycobacterium marinum; source RHEA
Palmitoleic acid => Palmitoleyl-CoA; enzyme: Long-chain-fatty-acid--CoA ligase 1; found in 32 microbes, among them Saccharomyces cerevisiae, Haemophilus influenzae, Salmonella enterica, Escherichia coli, Bacillus subtilis, Mycobacterium tuberculosis, Thermus thermophilus, Mycobacterium bovis, Yersinia pestis, Schizosaccharomyces pombe, Mycolicibacterium smegmatis, Mycobacterium marinum; source RHEA
Erucic acid => 13Z-docosenoyl-CoA; enzyme: Long-chain-fatty-acid--CoA ligase 1; found in 32 microbes, among them Saccharomyces cerevisiae, Haemophilus influenzae, Salmonella enterica, Escherichia coli, Bacillus subtilis, Mycobacterium tuberculosis, Thermus thermophilus, Mycobacterium bovis, Yersinia pestis, Schizosaccharomyces pombe, Mycolicibacterium smegmatis, Mycobacterium marinum; source RHEA
(3E,5Z)-tetradecadienoic acid => (3E,5Z)-tetradecadienoyl-CoA; enzyme: Medium/long-chain-fatty-acid--CoA/3-oxocholest-4-en-26-oate--CoA ligase (FACL) (EC 6.2.1.2) (EC 6.2.1.3) (EC 6.2.1.42) (Acyl-CoA synthetase) (FACL19) (Steroid-CoA ligase) (Steroid-coenzyme A ligase); found in 11 microbes, among them Mycolicibacterium smegmatis, Mycobacterium marinum, Mycobacterium tuberculosis, Escherichia coli; source RHEA
3-Oxotetradecanoic acid => 3-Oxotetradecanoyl-CoA; enzyme: Medium/long-chain-fatty-acid--CoA/3-oxocholest-4-en-26-oate--CoA ligase (FACL) (EC 6.2.1.2) (EC 6.2.1.3) (EC 6.2.1.42) (Acyl-CoA synthetase) (FACL19) (Steroid-CoA ligase) (Steroid-coenzyme A ligase); found in 11 microbes, among them Mycolicibacterium smegmatis, Mycobacterium marinum, Mycobacterium tuberculosis, Escherichia coli; source RHEA
Myristic acid => myristoyl-CoA; enzyme: Medium/long-chain-fatty-acid--CoA/3-oxocholest-4-en-26-oate--CoA ligase (FACL) (EC 6.2.1.2) (EC 6.2.1.3) (EC 6.2.1.42) (Acyl-CoA synthetase) (FACL19) (Steroid-CoA ligase) (Steroid-coenzyme A ligase); found in 11 microbes, among them Mycolicibacterium smegmatis, Mycobacterium marinum, Mycobacterium tuberculosis, Escherichia coli; source RHEA
Palmitoleic acid => palmitoyl-CoA; enzyme: Medium/long-chain-fatty-acid--CoA/3-oxocholest-4-en-26-oate--CoA ligase (FACL) (EC 6.2.1.2) (EC 6.2.1.3) (EC 6.2.1.42) (Acyl-CoA synthetase) (FACL19) (Steroid-CoA ligase) (Steroid-coenzyme A ligase); found in 11 microbes, among them Mycolicibacterium smegmatis, Mycobacterium marinum, Mycobacterium tuberculosis, Escherichia coli; source RHEA
Pentadecanoic acid => pentadecanoyl-CoA; enzyme: Medium/long-chain-fatty-acid--CoA/3-oxocholest-4-en-26-oate--CoA ligase (FACL) (EC 6.2.1.2) (EC 6.2.1.3) (EC 6.2.1.42) (Acyl-CoA synthetase) (FACL19) (Steroid-CoA ligase) (Steroid-coenzyme A ligase); found in 11 microbes, among them Mycolicibacterium smegmatis, Mycobacterium marinum, Mycobacterium tuberculosis, Escherichia coli; source RHEA
Stearic acid => Stearoyl-CoA; enzyme: Medium/long-chain-fatty-acid--CoA/3-oxocholest-4-en-26-oate--CoA ligase (FACL) (EC 6.2.1.2) (EC 6.2.1.3) (EC 6.2.1.42) (Acyl-CoA synthetase) (FACL19) (Steroid-CoA ligase) (Steroid-coenzyme A ligase); found in 11 microbes, among them Mycolicibacterium smegmatis, Mycobacterium marinum, Mycobacterium tuberculosis, Escherichia coli; source RHEA
Capric acid => Decanoyl-CoA (N-C10:0CoA); enzyme: Medium/long-chain-fatty-acid--CoA/3-oxocholest-4-en-26-oate--CoA ligase (FACL) (EC 6.2.1.2) (EC 6.2.1.3) (EC 6.2.1.42) (Acyl-CoA synthetase) (FACL19) (Steroid-CoA ligase) (Steroid-coenzyme A ligase); found in 8 microbes, among them Mycolicibacterium smegmatis, Mycobacterium marinum, Mycobacterium tuberculosis, Mycobacterium avium; source RHEA
Undecanoic acid => Undecanoyl-CoA; enzyme: Medium/long-chain-fatty-acid--CoA/3-oxocholest-4-en-26-oate--CoA ligase (FACL) (EC 6.2.1.2) (EC 6.2.1.3) (EC 6.2.1.42) (Acyl-CoA synthetase) (FACL19) (Steroid-CoA ligase) (Steroid-coenzyme A ligase); found in 8 microbes, among them Mycolicibacterium smegmatis, Mycobacterium marinum, Mycobacterium tuberculosis, Mycobacterium avium; source RHEA
trans-2-Octenoic acid => (2E)-Octenoyl-CoA; enzyme: Medium/long-chain-fatty-acid--CoA/3-oxocholest-4-en-26-oate--CoA ligase (FACL) (EC 6.2.1.2) (EC 6.2.1.3) (EC 6.2.1.42) (Acyl-CoA synthetase) (FACL19) (Steroid-CoA ligase) (Steroid-coenzyme A ligase); found in 8 microbes, among them Mycolicibacterium smegmatis, Mycobacterium marinum, Mycobacterium tuberculosis, Mycobacterium avium; source RHEA
(R)-3-Hydroxyhexanoic acid => (3R)-hydroxyhexanoyl-CoA; enzyme: Medium/long-chain-fatty-acid--CoA/3-oxocholest-4-en-26-oate--CoA ligase (FACL) (EC 6.2.1.2) (EC 6.2.1.3) (EC 6.2.1.42) (Acyl-CoA synthetase) (FACL19) (Steroid-CoA ligase) (Steroid-coenzyme A ligase); found in 8 microbes, among them Mycolicibacterium smegmatis, Mycobacterium marinum, Mycobacterium tuberculosis, Mycobacterium avium; source RHEA
trans-Hex-2-enoic acid => trans-2-Hexenoyl-CoA; enzyme: Medium/long-chain-fatty-acid--CoA/3-oxocholest-4-en-26-oate--CoA ligase (FACL) (EC 6.2.1.2) (EC 6.2.1.3) (EC 6.2.1.42) (Acyl-CoA synthetase) (FACL19) (Steroid-CoA ligase) (Steroid-coenzyme A ligase); found in 8 microbes, among them Mycolicibacterium smegmatis, Mycobacterium marinum, Mycobacterium tuberculosis, Mycobacterium avium; source RHEA
(R)-3-Hydroxydecanoic acid => (S)-Hydroxydecanoyl-CoA; enzyme: Medium/long-chain-fatty-acid--CoA/3-oxocholest-4-en-26-oate--CoA ligase (FACL) (EC 6.2.1.2) (EC 6.2.1.3) (EC 6.2.1.42) (Acyl-CoA synthetase) (FACL19) (Steroid-CoA ligase) (Steroid-coenzyme A ligase); found in 8 microbes, among them Mycolicibacterium smegmatis, Mycobacterium marinum, Mycobacterium tuberculosis, Mycobacterium avium; source RHEA
(2E)-undec-2-enoic acid => (2E)-Undecenoyl Coenzyme A; enzyme: Medium/long-chain-fatty-acid--CoA/3-oxocholest-4-en-26-oate--CoA ligase (FACL) (EC 6.2.1.2) (EC 6.2.1.3) (EC 6.2.1.42) (Acyl-CoA synthetase) (FACL19) (Steroid-CoA ligase) (Steroid-coenzyme A ligase); found in 8 microbes, among them Mycolicibacterium smegmatis, Mycobacterium marinum, Mycobacterium tuberculosis, Mycobacterium avium; source RHEA
nonanoic acid => Nonanoyl Coenzyme A; enzyme: Medium/long-chain-fatty-acid--CoA/3-oxocholest-4-en-26-oate--CoA ligase (FACL) (EC 6.2.1.2) (EC 6.2.1.3) (EC 6.2.1.42) (Acyl-CoA synthetase) (FACL19) (Steroid-CoA ligase) (Steroid-coenzyme A ligase); found in 8 microbes, among them Mycolicibacterium smegmatis, Mycobacterium marinum, Mycobacterium tuberculosis, Mycobacterium avium; source RHEA
octanoic acid => Octanoyl-CoA; enzyme: Medium/long-chain-fatty-acid--CoA/3-oxocholest-4-en-26-oate--CoA ligase (FACL) (EC 6.2.1.2) (EC 6.2.1.3) (EC 6.2.1.42) (Acyl-CoA synthetase) (FACL19) (Steroid-CoA ligase) (Steroid-coenzyme A ligase); found in 8 microbes, among them Mycolicibacterium smegmatis, Mycobacterium marinum, Mycobacterium tuberculosis, Mycobacterium avium; source RHEA
(3E,5Z)-dodecadienoic acid => (3E,5Z)-dodecadienoyl-CoA; enzyme: Medium/long-chain-fatty-acid--CoA/3-oxocholest-4-en-26-oate--CoA ligase (FACL) (EC 6.2.1.2) (EC 6.2.1.3) (EC 6.2.1.42) (Acyl-CoA synthetase) (FACL19) (Steroid-CoA ligase) (Steroid-coenzyme A ligase); found in 8 microbes, among them Mycolicibacterium smegmatis, Mycobacterium marinum, Mycobacterium tuberculosis, Mycobacterium avium; source RHEA
(3Z,5E)-dodecadienoic acid => (3Z,5E)-dodecadienoyl-CoA; enzyme: Medium/long-chain-fatty-acid--CoA/3-oxocholest-4-en-26-oate--CoA ligase (FACL) (EC 6.2.1.2) (EC 6.2.1.3) (EC 6.2.1.42) (Acyl-CoA synthetase) (FACL19) (Steroid-CoA ligase) (Steroid-coenzyme A ligase); found in 8 microbes, among them Mycolicibacterium smegmatis, Mycobacterium marinum, Mycobacterium tuberculosis, Mycobacterium avium; source RHEA
Caproic acid => Hexanoyl-CoA; enzyme: Medium/long-chain-fatty-acid--CoA/3-oxocholest-4-en-26-oate--CoA ligase (FACL) (EC 6.2.1.2) (EC 6.2.1.3) (EC 6.2.1.42) (Acyl-CoA synthetase) (FACL19) (Steroid-CoA ligase) (Steroid-coenzyme A ligase); found in 8 microbes, among them Mycolicibacterium smegmatis, Mycobacterium marinum, Mycobacterium tuberculosis, Mycobacterium avium; source RHEA
3-Hydroxydodecanoic acid => (S)-3-Hydroxydodecanoyl-CoA; enzyme: Medium/long-chain-fatty-acid--CoA/3-oxocholest-4-en-26-oate--CoA ligase (FACL) (EC 6.2.1.2) (EC 6.2.1.3) (EC 6.2.1.42) (Acyl-CoA synthetase) (FACL19) (Steroid-CoA ligase) (Steroid-coenzyme A ligase); found in 8 microbes, among them Mycolicibacterium smegmatis, Mycobacterium marinum, Mycobacterium tuberculosis, Mycobacterium avium; source RHEA
(R)-3-Hydroxydodecanoic acid => (3R)-3-hydroxydodecanoyl-CoA; enzyme: Medium/long-chain-fatty-acid--CoA/3-oxocholest-4-en-26-oate--CoA ligase (FACL) (EC 6.2.1.2) (EC 6.2.1.3) (EC 6.2.1.42) (Acyl-CoA synthetase) (FACL19) (Steroid-CoA ligase) (Steroid-coenzyme A ligase); found in 8 microbes, among them Mycolicibacterium smegmatis, Mycobacterium marinum, Mycobacterium tuberculosis, Mycobacterium avium; source RHEA
3-Hydroxyoctanoic acid => 3-Hydroxyoctanoyl-CoA; enzyme: Medium/long-chain-fatty-acid--CoA/3-oxocholest-4-en-26-oate--CoA ligase (FACL) (EC 6.2.1.2) (EC 6.2.1.3) (EC 6.2.1.42) (Acyl-CoA synthetase) (FACL19) (Steroid-CoA ligase) (Steroid-coenzyme A ligase); found in 8 microbes, among them Mycolicibacterium smegmatis, Mycobacterium marinum, Mycobacterium tuberculosis, Mycobacterium avium; source RHEA
Dodecanoic acid => Lauroyl-CoA; enzyme: Medium/long-chain-fatty-acid--CoA/3-oxocholest-4-en-26-oate--CoA ligase (FACL) (EC 6.2.1.2) (EC 6.2.1.3) (EC 6.2.1.42) (Acyl-CoA synthetase) (FACL19) (Steroid-CoA ligase) (Steroid-coenzyme A ligase); found in 8 microbes, among them Mycolicibacterium smegmatis, Mycobacterium marinum, Mycobacterium tuberculosis, Mycobacterium avium; source RHEA
Heptanoic acid => Heptanoyl Coenzyme A; enzyme: Medium/long-chain-fatty-acid--CoA/3-oxocholest-4-en-26-oate--CoA ligase (FACL) (EC 6.2.1.2) (EC 6.2.1.3) (EC 6.2.1.42) (Acyl-CoA synthetase) (FACL19) (Steroid-CoA ligase) (Steroid-coenzyme A ligase); found in 8 microbes, among them Mycolicibacterium smegmatis, Mycobacterium marinum, Mycobacterium tuberculosis, Mycobacterium avium; source RHEA
(E)-2-decenoicacid => (2E)-Decenoyl-CoA; enzyme: Medium/long-chain-fatty-acid--CoA/3-oxocholest-4-en-26-oate--CoA ligase (FACL) (EC 6.2.1.2) (EC 6.2.1.3) (EC 6.2.1.42) (Acyl-CoA synthetase) (FACL19) (Steroid-CoA ligase) (Steroid-coenzyme A ligase); found in 8 microbes, among them Mycolicibacterium smegmatis, Mycobacterium marinum, Mycobacterium tuberculosis, Mycobacterium avium; source RHEA
11-methyldodecanoic acid => Isotridecanoyl-CoA; enzyme: Medium/long-chain-fatty-acid--CoA/3-oxocholest-4-en-26-oate--CoA ligase (FACL) (EC 6.2.1.2) (EC 6.2.1.3) (EC 6.2.1.42) (Acyl-CoA synthetase) (FACL19) (Steroid-CoA ligase) (Steroid-coenzyme A ligase); found in 8 microbes, among them Mycolicibacterium smegmatis, Mycobacterium marinum, Mycobacterium tuberculosis, Mycobacterium avium; source RHEA